EC 4.2.1.186: 3-cyano-L-homoalanine synthase

Reaction catalysed:
- ATP + L-glutamine = AMP + diphosphate + (2S)-2-amino-4-cyanobutanoate
Comments:
- The enzyme, charaterized from the fungi Penicillium aurantiocandidum and Aspergillus lentulus, participates in the biosynthesis of the fungal antimicrobial compound auranthine.
- It is a member of a family of EC 6.3.4.5-like nitrile synthases that are widespread in fungi and bacteria.
- Note that while a water molecule is released from L-glutamine, another one is incorporated during the hydrolysis of ATP, and thus the overall reaction does not include water.
Class: Lyases (EC 4.-.-.-) > Carbon-oxygen lyases (EC 4.2.-.-) > Hydro-lyases (EC 4.2.1.-)
Rhea reactions: L-glutamine + ATP = (S)-2-amino-4-cyanobutanoate + AMP + diphosphate + H(+) (RHEA:86999)
